Organism: Homo sapiens
EC: 2.3.1.225

Reactions
Palmityl-CoA+protein-cysteine = S-palmitoyl protein + Coenzyme A (experimental data)

Associated metabolites
Palmityl-CoA; Coenzyme A

Gene Ontology
Biological process: protein palmitoylation
Cellular component: integral to membrane
Molecular function: metal ion binding; zinc ion binding; DNA binding; palmitoyltransferase activity

Protein: Probable palmitoyltransferase ZDHHC1 (gene ZDHHC1, UniProt Q8WTX9, HMDBP12025, locus 16q22.1); also called DHHC domain-containing cysteine-rich protein 1, Zinc finger DHHC domain-containing protein 1, Zinc finger protein 377, DHHC-1